# manganese transport protein
KEGG ortholog K03322
Symbol: mntH

Functional classification:
- KEGG Orthology (KO) > Brite Hierarchies > Protein families: signaling and cellular processes > Transporters
- Transporters > Other transporters > Electrochemical potential-driven transporters

Genes in model organisms:
- Escherichia coli K-12 MG1655: mntH
- Bacillus subtilis subsp. subtilis 168: mntH
- Mycobacterium tuberculosis H37Rv: mntH
- Pseudomonas aeruginosa PAO1: PA0809, PA4334

Cross-references:
- COG: COG1914
- TC: 2.A.55.3 2.A.55.2.6

References:
- Kehres DG et al. The NRAMP proteins of Salmonella typhimurium and Escherichia coli are selective manganese transporters involved in the response to reactive oxygen. Mol Microbiol 36:1085-100 (2000) doi:10.1046/j.1365-2958.2000.01922.x
- Papp-Wallace KM and Maguire ME. Manganese transport and the role of manganese in virulence. Annu Rev Microbiol 60:187-209 (2006) doi:10.1146/annurev.micro.60.080805.142149
